Curated chemical-gene interactions, Comparative Toxicogenomics Database (part 43 of 72)
Organism: Homo sapiens

- [Air Pollutants results in increased abundance of the compound] which results in decreased expression of PF4V1 mRNA (PMID 38200189)
- [Air Pollutants results in increased abundance of the compound] which results in decreased expression of PFAS mRNA (PMID 37586242)
- [Air Pollutants results in increased abundance of the compound analog] which results in increased expression of PFDN2 mRNA (PMID 38156290)
- [Air Pollutants results in increased abundance of the compound] which results in increased expression of PFDN2 mRNA (PMID 38156290)
- oxidized-L-alpha-1-palmitoyl-2-arachidonoyl-sn-glycero-3-phosphorylcholine promotes the reaction [the compound affects the expression of PFDN6 mRNA] (PMID 17655762)
- the compound promotes the reaction [oxidized-L-alpha-1-palmitoyl-2-arachidonoyl-sn-glycero-3-phosphorylcholine affects the expression of PFDN6 mRNA] (PMID 17655762)
- [Vehicle Emissions results in increased abundance of the compound] which results in decreased expression of PFKFB3 mRNA (PMID 36877189)
- [[Gasoline co-treated with 1-Butanol] results in increased abundance of [the compound co-treated with Polycyclic Aromatic Hydrocarbons]] which results in decreased expression of PFKFB4 mRNA (PMID 29432896)
- [[Gasoline co-treated with Ethanol] results in increased abundance of [the compound co-treated with Polycyclic Aromatic Hydrocarbons]] which results in decreased expression of PFKFB4 mRNA (PMID 29432896)
- [[Gasoline co-treated with isobutyl alcohol] results in increased abundance of [the compound co-treated with Polycyclic Aromatic Hydrocarbons]] which results in decreased expression of PFKFB4 mRNA (PMID 29432896)
- [Gasoline results in increased abundance of [the compound co-treated with Polycyclic Aromatic Hydrocarbons]] which results in decreased expression of PFKFB4 mRNA (PMID 29432896)
- [Air Pollutants results in increased abundance of the compound] which results in decreased expression of PFKM mRNA (PMID 37586242)
- [Vehicle Emissions results in increased abundance of the compound] which results in increased expression of PFKM mRNA (PMID 36877189)
- [[Gasoline co-treated with 1-Butanol] results in increased abundance of [the compound co-treated with Polycyclic Aromatic Hydrocarbons]] which results in increased expression of PFKP mRNA (PMID 29432896)
- [Air Pollutants results in increased abundance of the compound] which results in decreased expression of PFN2 mRNA (PMID 37586242)
- [[Gasoline co-treated with 1-Butanol] results in increased abundance of [the compound co-treated with Polycyclic Aromatic Hydrocarbons]] which results in increased expression of PFN2 mRNA (PMID 29432896)
- [Vehicle Emissions results in increased abundance of the compound] which results in increased expression of PFN2 mRNA (PMID 36877189)
- [Air Pollutants results in increased abundance of the compound] which results in increased expression of PFN4 mRNA (PMID 38156290)
- [Air Pollutants results in increased abundance of the compound] which results in decreased expression of PGAM1 mRNA (PMID 37586242)
- [Air Pollutants results in increased abundance of the compound] which results in increased expression of PGAM2 mRNA (PMID 37586242)
- [Vehicle Emissions results in increased abundance of the compound] which results in increased expression of PGAM5 mRNA (PMID 36877189)
- [Air Pollutants results in increased abundance of the compound] which results in decreased expression of PGBD1 mRNA (PMID 37586242)
- [Air Pollutants results in increased abundance of the compound] which results in increased expression of PGC mRNA (PMID 37586242)
- [Air Pollutants results in increased abundance of the compound analog] which results in decreased expression of PGF mRNA (PMID 38156290)
- [Air Pollutants results in increased abundance of the compound] which affects the expression of PGF protein (PMID 37556304)
- [Vehicle Emissions results in increased abundance of the compound] which results in increased expression of PGF mRNA (PMID 36877189)
- [Air Pollutants results in increased abundance of the compound] which results in increased expression of PGGHG mRNA (PMID 37586242)
- [Air Pollutants results in increased abundance of the compound] which results in decreased expression of PGGT1B mRNA (PMID 37586242)
- [Air Pollutants results in increased abundance of the compound] which results in decreased expression of PGK1 mRNA (PMID 38156290)
- [[Gasoline co-treated with 1-Butanol] results in increased abundance of [the compound co-treated with Polycyclic Aromatic Hydrocarbons]] which results in increased expression of PGLS mRNA (PMID 29432896)
- [[Gasoline co-treated with Ethanol] results in increased abundance of [the compound co-treated with Polycyclic Aromatic Hydrocarbons]] which results in increased expression of PGLS mRNA (PMID 29432896)
- [Gasoline results in increased abundance of [the compound co-treated with Polycyclic Aromatic Hydrocarbons]] which results in increased expression of PGLS mRNA (PMID 29432896)
- [Air Pollutants results in increased abundance of the compound] which results in increased expression of PGLYRP1 mRNA (PMID 37586242)
- [Air Pollutants results in increased abundance of the compound] which results in decreased expression of PGM1 mRNA (PMID 37586242)
- [Air Pollutants results in increased abundance of the compound] which results in decreased expression of PGM2 mRNA (PMID 37586242)
- [Air Pollutants results in increased abundance of the compound] which results in increased expression of PGM2 mRNA (PMID 34015297)
- [Air Pollutants results in increased abundance of the compound] which results in increased expression of PGM3 mRNA (PMID 38156290)
- the compound inhibits the reaction [Progesterone results in increased activity of PGR protein] (PMID 16198674)
- [Air Pollutants results in increased abundance of the compound] which results in decreased expression of PGRMC1 mRNA (PMID 37586242, 38200189)
- [Air Pollutants results in increased abundance of the compound] which results in decreased expression of PGRMC2 mRNA (PMID 37586242)
- [Air Pollutants results in increased abundance of the compound] which results in decreased expression of PHACTR2 mRNA (PMID 37586242)
- [Air Pollutants results in increased abundance of the compound analog] which results in decreased expression of PHACTR3 mRNA (PMID 38156290)
- [Air Pollutants results in increased abundance of the compound] which results in decreased expression of PHACTR3 mRNA (PMID 38156290)
- [[Gasoline co-treated with 1-Butanol] results in increased abundance of [the compound co-treated with Polycyclic Aromatic Hydrocarbons]] which results in decreased expression of PHACTR3 mRNA (PMID 29432896)
- [[Gasoline co-treated with Ethanol] results in increased abundance of [the compound co-treated with Polycyclic Aromatic Hydrocarbons]] which results in decreased expression of PHACTR3 mRNA (PMID 29432896)
- [[Gasoline co-treated with isobutyl alcohol] results in increased abundance of [the compound co-treated with Polycyclic Aromatic Hydrocarbons]] which results in decreased expression of PHACTR3 mRNA (PMID 29432896)
- [Gasoline results in increased abundance of [the compound co-treated with Polycyclic Aromatic Hydrocarbons]] which results in decreased expression of PHACTR3 mRNA (PMID 29432896)
- [Vehicle Emissions results in increased abundance of the compound] which results in increased expression of PHACTR3 mRNA (PMID 38156290)
- [Air Pollutants results in increased abundance of the compound] which results in decreased expression of PHACTR4 mRNA (PMID 37586242)
- [Air Pollutants results in increased abundance of the compound] which results in decreased expression of PHAX mRNA (PMID 37586242)
- [[Gasoline co-treated with 1-Butanol] results in increased abundance of [the compound co-treated with Polycyclic Aromatic Hydrocarbons]] which results in increased expression of PHB2 mRNA (PMID 29432896)
- 2-methyl-2H-pyrazole-3-carboxylic acid (2-methyl-4-o-tolylazophenyl)amide inhibits the reaction [the compound results in decreased expression of PHETA1 mRNA] (PMID 28655636)
- [Air Pollutants results in increased abundance of the compound] which results in increased expression of PHF11 mRNA (PMID 38156290)
- PHF11 gene SNP affects the susceptibility to the compound (PMID 19590686)
- [Air Pollutants results in increased abundance of the compound] which results in increased expression of PHF12 mRNA (PMID 37586242)
- [Air Pollutants results in increased abundance of the compound] which results in decreased expression of PHF13 mRNA (PMID 37586242)
- [Air Pollutants results in increased abundance of the compound] which results in decreased expression of PHF19 mRNA (PMID 38156290)
- [Vehicle Emissions results in increased abundance of the compound] which results in decreased expression of PHF20 mRNA (PMID 36877189)
- [[Vehicle Emissions results in increased abundance of the compound] which co-treated with Allergens] results in increased expression of PHF20L1 mRNA (PMID 38851342)
- [[Gasoline co-treated with Ethanol] results in increased abundance of [the compound co-treated with Polycyclic Aromatic Hydrocarbons]] which results in increased expression of PHF5A mRNA (PMID 29432896)
- [Air Pollutants results in increased abundance of the compound] which results in decreased expression of PHF6 mRNA (PMID 37586242)
- [Vehicle Emissions results in increased abundance of the compound] which results in decreased expression of PHF6 mRNA (PMID 36877189)
- [Vehicle Emissions results in increased abundance of the compound] which results in increased expression of PHF8 mRNA (PMID 36877189)
- [Air Pollutants results in increased abundance of the compound analog] which results in increased expression of PHGDH mRNA (PMID 38156290)
- [Air Pollutants results in increased abundance of the compound] which results in increased expression of PHGDH mRNA (PMID 38156290)
- [Air Pollutants results in increased abundance of the compound] which results in increased expression of PHKA1 mRNA (PMID 38156290)
- [Vehicle Emissions results in increased abundance of the compound] which results in increased expression of PHKA1 mRNA (PMID 36877189)
- [Air Pollutants results in increased abundance of the compound analog] which results in increased expression of PHLDA1 mRNA (PMID 38156290)
- [Air Pollutants results in increased abundance of the compound] which results in increased expression of PHLDA1 mRNA (PMID 38156290)
- [[Gasoline co-treated with 1-Butanol] results in increased abundance of [the compound co-treated with Polycyclic Aromatic Hydrocarbons]] which results in increased expression of PHLDA1 mRNA (PMID 29432896)
- [Air Pollutants results in increased abundance of the compound] which results in decreased expression of PHLDA3 mRNA (PMID 37586242)
- [[Gasoline co-treated with 1-Butanol] results in increased abundance of [the compound co-treated with Polycyclic Aromatic Hydrocarbons]] which results in increased expression of PHLDA3 mRNA (PMID 29432896)
- [Gasoline results in increased abundance of [the compound co-treated with Polycyclic Aromatic Hydrocarbons]] which results in increased expression of PHLDA3 mRNA (PMID 29432896)
- [Air Pollutants results in increased abundance of the compound analog] which results in decreased expression of PHLDB1 mRNA (PMID 38156290)
- [Air Pollutants results in increased abundance of the compound] which results in decreased expression of PHLDB1 mRNA (PMID 38156290)
- [Air Pollutants results in increased abundance of the compound analog] which results in decreased expression of PHLDB2 mRNA (PMID 38156290)
- [Air Pollutants results in increased abundance of the compound] which results in decreased expression of PHLDB2 mRNA (PMID 38156290)
- [[Gasoline co-treated with isobutyl alcohol] results in increased abundance of [the compound co-treated with Polycyclic Aromatic Hydrocarbons]] which results in increased expression of PHLDB2 mRNA (PMID 29432896)
- [Air Pollutants results in increased abundance of the compound analog] which results in decreased expression of PHLPP1 mRNA (PMID 38156290)
- [Air Pollutants results in increased abundance of the compound] which results in decreased expression of PHLPP1 mRNA (PMID 38156290)
- [Air Pollutants results in increased abundance of the compound] which results in decreased expression of PHLPP2 mRNA (PMID 37586242)
- [Air Pollutants results in increased abundance of the compound] which results in increased expression of PHOSPHO1 mRNA (PMID 38200189)
- [Air Pollutants results in increased abundance of the compound] which results in decreased expression of PHOX2A mRNA (PMID 38200189)
- [Air Pollutants results in increased abundance of the compound analog] which results in decreased expression of PHPT1 mRNA (PMID 38156290)
- [Air Pollutants results in increased abundance of the compound] which results in decreased expression of PHPT1 mRNA (PMID 38156290)
- [Air Pollutants results in increased abundance of the compound] which results in decreased expression of PHTF1 mRNA (PMID 37586242)
- [Vehicle Emissions results in increased abundance of the compound] which results in increased expression of PHTF1 mRNA (PMID 36877189)
- [Air Pollutants results in increased abundance of the compound analog] which results in increased expression of PHYH mRNA (PMID 38156290)
- [Air Pollutants results in increased abundance of the compound] which results in decreased expression of PHYH mRNA (PMID 37586242)
- [Air Pollutants results in increased abundance of the compound] which results in increased expression of PHYH mRNA (PMID 38156290)
- 2-methyl-2H-pyrazole-3-carboxylic acid (2-methyl-4-o-tolylazophenyl)amide inhibits the reaction [the compound results in decreased expression of PHYKPL mRNA] (PMID 28655636)
- [Air Pollutants results in increased abundance of the compound analog] which results in decreased expression of PIANP mRNA (PMID 38156290)
- [Air Pollutants results in increased abundance of the compound] which results in decreased expression of PIANP mRNA (PMID 38156290)
- [Air Pollutants results in increased abundance of the compound analog] which results in decreased expression of PIAS1 mRNA (PMID 38156290)
- [Air Pollutants results in increased abundance of the compound] which results in decreased expression of PIAS1 mRNA (PMID 38156290)
- [Air Pollutants results in increased abundance of the compound] which results in increased expression of PICK1 mRNA (PMID 37586242)
- [Air Pollutants results in increased abundance of the compound] which results in decreased expression of PIDD1 mRNA (PMID 38156290)
- [Air Pollutants results in increased abundance of the compound analog] which results in decreased expression of PIERCE1 mRNA (PMID 38156290)
- [Air Pollutants results in increased abundance of the compound] which results in decreased expression of PIERCE1 mRNA (PMID 38156290)
- [Air Pollutants results in increased abundance of the compound] which results in decreased expression of PIEZO2 mRNA (PMID 38156290)
- [Air Pollutants results in increased abundance of the compound analog] which results in decreased expression of PIF1 mRNA (PMID 38156290)
- [Air Pollutants results in increased abundance of the compound] which results in decreased expression of PIF1 mRNA (PMID 38156290, 38200189)
- 2-methyl-2H-pyrazole-3-carboxylic acid (2-methyl-4-o-tolylazophenyl)amide inhibits the reaction [the compound results in increased expression of PIGA mRNA] (PMID 28655636)
- [Air Pollutants results in increased abundance of the compound] which results in increased expression of PIGA mRNA (PMID 38156290)
- [Air Pollutants results in increased abundance of the compound] which results in decreased expression of PIGC mRNA (PMID 37586242)
- [Air Pollutants results in increased abundance of the compound] which results in decreased expression of PIGF mRNA (PMID 37586242)
- [Air Pollutants results in increased abundance of the compound] which results in decreased expression of PIGH mRNA (PMID 37586242)
- [Air Pollutants results in increased abundance of the compound] which results in decreased expression of PIGK mRNA (PMID 37586242)
- [Air Pollutants results in increased abundance of the compound] which results in decreased expression of PIGM mRNA (PMID 37586242)
- [Vehicle Emissions results in increased abundance of the compound] which results in increased expression of PIGN mRNA (PMID 36877189)
- [Air Pollutants results in increased abundance of the compound] which results in increased expression of PIGR mRNA (PMID 37586242)
- [Air Pollutants results in increased abundance of the compound] which results in decreased expression of PIGS mRNA (PMID 37586242)
- [Air Pollutants results in increased abundance of the compound] which results in decreased expression of PIGU mRNA (PMID 37586242)
- [Air Pollutants results in increased abundance of the compound] which results in decreased expression of PIGV mRNA (PMID 37586242)
- [Air Pollutants results in increased abundance of the compound] which results in decreased expression of PIGW mRNA (PMID 37586242)
- 2-methyl-2H-pyrazole-3-carboxylic acid (2-methyl-4-o-tolylazophenyl)amide inhibits the reaction [the compound results in decreased expression of PIGX mRNA] (PMID 28655636)
- [[Vehicle Emissions results in increased abundance of the compound] which co-treated with Allergens] results in decreased expression of PIGZ mRNA (PMID 38851342)
- [Air Pollutants results in increased abundance of the compound] which results in decreased expression of PIK3C2B mRNA (PMID 38156290)
- [Vehicle Emissions results in increased abundance of the compound] which results in decreased expression of PIK3C2B mRNA (PMID 36877189)
- [Air Pollutants results in increased abundance of the compound] which results in decreased expression of PIK3CD-AS2 mRNA (PMID 38156290)
- [Air Pollutants results in increased abundance of the compound analog] which results in decreased expression of PIK3IP1 mRNA (PMID 38156290)
- [Air Pollutants results in increased abundance of the compound] which results in decreased expression of PIK3IP1 mRNA (PMID 38156290)
- [Air Pollutants results in increased abundance of the compound analog] which results in decreased expression of PIK3R1 mRNA (PMID 38156290)
- [Air Pollutants results in increased abundance of the compound] which results in decreased expression of PIK3R1 mRNA (PMID 38156290)
- [Vehicle Emissions results in increased abundance of the compound] which results in increased expression of PIK3R1 mRNA (PMID 36877189)
- [Air Pollutants results in increased abundance of the compound] which results in decreased expression of PIK3R2 mRNA (PMID 38156290)
- [Air Pollutants results in increased abundance of the compound analog] which results in decreased expression of PIK3R3 mRNA (PMID 38156290)
- [Air Pollutants results in increased abundance of the compound] which results in decreased expression of PIK3R3 mRNA (PMID 38156290)
- [Air Pollutants results in increased abundance of the compound] which results in increased expression of PIK3R6 mRNA (PMID 37586242)
- [Air Pollutants results in increased abundance of the compound] which results in decreased expression of PIMREG mRNA (PMID 37586242)
- [Air Pollutants results in increased abundance of the compound] which results in decreased expression of PIN1 mRNA (PMID 37586242)
- [Air Pollutants results in increased abundance of the compound] which results in increased expression of PINLYP mRNA (PMID 38156290)
- [[Vehicle Emissions results in increased abundance of the compound] which co-treated with Allergens] results in decreased expression of PIP mRNA (PMID 38851342)
- [[Gasoline co-treated with 1-Butanol] results in increased abundance of [the compound co-treated with Polycyclic Aromatic Hydrocarbons]] which results in decreased expression of PIP4K2A mRNA (PMID 29432896)
- [[Gasoline co-treated with Ethanol] results in increased abundance of [the compound co-treated with Polycyclic Aromatic Hydrocarbons]] which results in decreased expression of PIP4K2A mRNA (PMID 29432896)
- [Air Pollutants results in increased abundance of the compound] which results in decreased expression of PIP4P1 mRNA (PMID 37586242)
- [Air Pollutants results in increased abundance of the compound analog] which results in increased expression of PIP4P2 mRNA (PMID 38156290)
- [Air Pollutants results in increased abundance of the compound] which results in decreased expression of PIP4P2 mRNA (PMID 37586242)
- [Air Pollutants results in increased abundance of the compound] which results in increased expression of PIP4P2 mRNA (PMID 38156290)
- [Vehicle Emissions results in increased abundance of the compound] which results in increased expression of PIP5K1A mRNA (PMID 36877189)
- [Air Pollutants results in increased abundance of the compound analog] which results in increased expression of PIR mRNA (PMID 38156290)
- [Air Pollutants results in increased abundance of the compound] which results in increased expression of PIR mRNA (PMID 38156290)
- [Air Pollutants results in increased abundance of the compound] which results in increased expression of PITPNM2 mRNA (PMID 37586242, 38156290)
- [Vehicle Emissions results in increased abundance of the compound] which affects the expression of PITRM1 mRNA (PMID 36877189)
- [Air Pollutants results in increased abundance of the compound] which results in decreased expression of PITX1 mRNA (PMID 38156290)
- [Air Pollutants results in increased abundance of the compound] which results in decreased expression of PIWIL4 mRNA (PMID 32487172)
- [Air Pollutants results in increased abundance of the compound] which results in decreased expression of PJA2 mRNA (PMID 37586242)
- [Air Pollutants results in increased abundance of the compound] which results in increased expression of PKD1P6 mRNA (PMID 38156290)
- [Air Pollutants results in increased abundance of the compound] which results in decreased expression of PKD2 mRNA (PMID 37586242)
- [Air Pollutants results in increased abundance of the compound] which results in decreased expression of PKIA mRNA (PMID 37586242)
- [Air Pollutants results in increased abundance of the compound] which results in increased expression of PKIB mRNA (PMID 38156290)
- [Air Pollutants results in increased abundance of the compound] which results in decreased expression of PKM mRNA (PMID 38156290)
- [Air Pollutants results in increased abundance of the compound] which results in increased expression of PKM mRNA (PMID 37586242)
- [Air Pollutants results in increased abundance of the compound analog] which results in decreased expression of PKN1 mRNA (PMID 38156290)
- [Air Pollutants results in increased abundance of the compound] which results in decreased expression of PKN1 mRNA (PMID 38156290)
- [Air Pollutants results in increased abundance of the compound] which results in increased expression of PKN2-AS1 mRNA (PMID 38156290)
- [Air Pollutants results in increased abundance of the compound analog] which results in decreased expression of PKP1 mRNA (PMID 38156290)
- [Air Pollutants results in increased abundance of the compound] which results in decreased expression of PKP1 mRNA (PMID 38156290)
- [Air Pollutants results in increased abundance of the compound] which results in decreased expression of PKP2 mRNA (PMID 38156290)
- [[Gasoline co-treated with 1-Butanol] results in increased abundance of [the compound co-treated with Polycyclic Aromatic Hydrocarbons]] which results in decreased expression of PKP2 mRNA (PMID 29432896)
- [[Gasoline co-treated with Ethanol] results in increased abundance of [the compound co-treated with Polycyclic Aromatic Hydrocarbons]] which results in decreased expression of PKP2 mRNA (PMID 29432896)
- [Gasoline results in increased abundance of [the compound co-treated with Polycyclic Aromatic Hydrocarbons]] which results in decreased expression of PKP2 mRNA (PMID 29432896)
- [Air Pollutants results in increased abundance of the compound] which results in increased expression of PKP3 mRNA (PMID 37586242)
- [Vehicle Emissions results in increased abundance of the compound] which results in decreased expression of PKP3 mRNA (PMID 36877189)
- [Vehicle Emissions results in increased abundance of the compound] which results in increased expression of PLA2G2A mRNA (PMID 30010986)
- [Air Pollutants results in increased abundance of the compound] which results in decreased expression of PLA2G4A mRNA (PMID 37586242)
- [Air Pollutants results in increased abundance of the compound] which results in increased expression of PLA2G4A mRNA (PMID 32487172)
- [[Gasoline co-treated with 1-Butanol] results in increased abundance of [the compound co-treated with Polycyclic Aromatic Hydrocarbons]] which results in increased expression of PLA2G4B mRNA (PMID 29432896)
- [Air Pollutants results in increased abundance of the compound] which results in decreased expression of PLA2G6 mRNA (PMID 38156290)
- [Air Pollutants results in increased abundance of the compound] which results in decreased expression of PLA2R1 mRNA (PMID 38156290)
- [Air Pollutants results in increased abundance of the compound] which results in decreased expression of PLAA mRNA (PMID 37586242)
- [Air Pollutants results in increased abundance of the compound] which results in decreased expression of PLAAT4 mRNA (PMID 38156290)
- [Air Pollutants results in increased abundance of the compound] which results in decreased expression of PLAC9 mRNA (PMID 38156290)
- [Air Pollutants results in increased abundance of the compound analog] which results in decreased expression of PLAT mRNA (PMID 38156290)
- [Air Pollutants results in increased abundance of the compound] which results in decreased expression of PLAT mRNA (PMID 37586242, 38156290)
- [[Gasoline co-treated with 1-Butanol] results in increased abundance of [the compound co-treated with Polycyclic Aromatic Hydrocarbons]] which results in increased expression of PLAT mRNA (PMID 29432896)
- [[Gasoline co-treated with Ethanol] results in increased abundance of [the compound co-treated with Polycyclic Aromatic Hydrocarbons]] which results in increased expression of PLAT mRNA (PMID 29432896)
- [[Gasoline co-treated with isobutyl alcohol] results in increased abundance of [the compound co-treated with Polycyclic Aromatic Hydrocarbons]] which results in increased expression of PLAT mRNA (PMID 29432896)
- [Gasoline results in increased abundance of [the compound co-treated with Polycyclic Aromatic Hydrocarbons]] which results in increased expression of PLAT mRNA (PMID 29432896)
- [Air Pollutants results in increased abundance of the compound] which results in decreased expression of PLAU mRNA (PMID 38156290)
- [[Gasoline co-treated with 1-Butanol] results in increased abundance of [the compound co-treated with Polycyclic Aromatic Hydrocarbons]] which results in increased expression of PLAU mRNA (PMID 29432896)
- [[Gasoline co-treated with Ethanol] results in increased abundance of [the compound co-treated with Polycyclic Aromatic Hydrocarbons]] which results in increased expression of PLAU mRNA (PMID 29432896)
- [Gasoline results in increased abundance of [the compound co-treated with Polycyclic Aromatic Hydrocarbons]] which results in increased expression of PLAU mRNA (PMID 29432896)
- [[Gasoline co-treated with 1-Butanol] results in increased abundance of [the compound co-treated with Polycyclic Aromatic Hydrocarbons]] which results in increased expression of PLAUR mRNA (PMID 29432896)
- [Gasoline results in increased abundance of [the compound co-treated with Polycyclic Aromatic Hydrocarbons]] which results in increased expression of PLAUR mRNA (PMID 29432896)
- [Air Pollutants results in increased abundance of the compound] which results in decreased expression of PLCB1 mRNA (PMID 38156290)
- [Air Pollutants results in increased abundance of the compound] which results in increased expression of PLCB3 mRNA (PMID 37586242)
- [Air Pollutants results in increased abundance of the compound] which results in decreased expression of PLCD3 mRNA (PMID 38156290)
- [Air Pollutants results in increased abundance of the compound] which results in decreased expression of PLCD4 mRNA (PMID 38156290)
- [Air Pollutants results in increased abundance of the compound] which results in decreased expression of PLCE1 mRNA (PMID 38156290)
- [Air Pollutants results in increased abundance of the compound analog] which results in decreased expression of PLCE1-AS1 mRNA (PMID 38156290)
- [Air Pollutants results in increased abundance of the compound] which results in increased expression of PLCH1 mRNA (PMID 37586242)
- [Air Pollutants results in increased abundance of the compound] which results in increased expression of PLCH2 mRNA (PMID 37586242)
- [[Gasoline co-treated with 1-Butanol] results in increased abundance of [the compound co-treated with Polycyclic Aromatic Hydrocarbons]] which results in increased expression of PLCH2 mRNA (PMID 29432896)
- [[Gasoline co-treated with Ethanol] results in increased abundance of [the compound co-treated with Polycyclic Aromatic Hydrocarbons]] which results in increased expression of PLCH2 mRNA (PMID 29432896)
- [[Gasoline co-treated with 1-Butanol] results in increased abundance of [the compound co-treated with Polycyclic Aromatic Hydrocarbons]] which results in increased expression of PLCXD1 mRNA (PMID 29432896)
- [[Gasoline co-treated with Ethanol] results in increased abundance of [the compound co-treated with Polycyclic Aromatic Hydrocarbons]] which results in increased expression of PLCXD1 mRNA (PMID 29432896)
- [Air Pollutants results in increased abundance of the compound analog] which results in decreased expression of PLD1 mRNA (PMID 38156290)
- [Air Pollutants results in increased abundance of the compound] which results in decreased expression of PLD1 mRNA (PMID 38156290)
- [Air Pollutants results in increased abundance of the compound] which results in decreased expression of PLD2 mRNA (PMID 38156290)

Compound: Particulate Matter (MeSH D052638)
